Organism: Homo sapiens
Type: enzyme
EC: 2.5.1.18, 4.4.1.20
Location: Cytoplasm
General function: Involved in glutathione transferase activity
Specific function: Conjugation of reduced glutathione to a wide number of exogenous and endogenous hydrophobic electrophiles. Active on 1-chloro-2,4-dinitrobenzene.
Domains: GST_C (PF00043), GST_N (PF02798)

## Reactions
RX+Glutathione = HX+R-S-glutathione (experimental data)
RX+Glutathione = Halide + R-S-Glutathione (experimental data; R03522)
Naphthalene epoxide + Glutathione = (1R)-Hydroxy-(2R)-glutathionyl-1,2-dihydronaphthalene (experimental data; R07002)
(1S,2R)-Naphthalene 1,2-oxide + Glutathione = (1R)-Glutathionyl-(2R)-hydroxy-1,2-dihydronaphthalene (experimental data; R07003)
(1S,2R)-Naphthalene 1,2-oxide + Glutathione = (1S)-Hydroxy-(2S)-glutathionyl-1,2-dihydronaphthalene (experimental data; R07004)
1-Nitronaphthalene-7,8-oxide + Glutathione = 1-Nitro-7-hydroxy-8-glutathionyl-7,8-dihydronaphthalene (experimental data; R07023)
1-Nitronaphthalene-7,8-oxide + Glutathione = 1-Nitro-7-glutathionyl-8-hydroxy-7,8-dihydronaphthalene (experimental data; R07024)
1-Nitronaphthalene-5,6-oxide + Glutathione = 1-Nitro-5-hydroxy-6-glutathionyl-5,6-dihydronaphthalene (experimental data; R07025)
1-Nitronaphthalene-5,6-oxide + Glutathione = 1-Nitro-5-glutathionyl-6-hydroxy-5,6-dihydronaphthalene (experimental data; R07026)
Bromobenzene-3,4-oxide + Glutathione = 3,4-Dihydro-3-hydroxy-4-S-glutathionyl bromobenzene (experimental data; R07069)
Bromobenzene-2,3-oxide + Glutathione = 2,3-Dihydro-2-S-glutathionyl-3-hydroxy bromobenzene (experimental data; R07070)
Benzo[a]pyrene-4,5-oxide + Glutathione = 4,5-Dihydro-4-hydroxy-5-S-glutathionyl-benzo[a]pyrene (experimental data; R07083)
reaction R07084 (experimental data)
2,2-Dichloroacetaldehyde + Glutathione = S-(2,2-Dichloro-1-hydroxy)ethyl glutathione (experimental data; R07091)
reaction R07092 (experimental data)
reaction R07093 (experimental data)
2-(S-Glutathionyl)acetyl chloride + Glutathione = 2-(S-Glutathionyl)acetyl glutathione + Hydrochloric acid (experimental data; R07094)
reaction R07100 (experimental data)
reaction R07113 (experimental data)
reaction R07116 (experimental data)
reaction R08280 (experimental data)
2,3-Epoxyaflatoxin B1 + Glutathione = Aflatoxin B1exo-8,9-epoxide-GSH (experimental data; R09409)

## Pathways
Chemical carcinogenesis - DNA adducts (map05204); Drug metabolism - cytochrome P450 (map00982); Glutathione metabolism (map00480); Metabolism of xenobiotics by cytochrome P450 (map00980)

## Associated metabolites
Glutathione (PMID 17139284, 17016423, 7974294, 10905636, 15796179, 10592235); Naphthalene epoxide; (1R)-Hydroxy-(2R)-glutathionyl-1,2-dihydronaphthalene; (1S,2R)-Naphthalene 1,2-oxide; (1R)-Glutathionyl-(2R)-hydroxy-1,2-dihydronaphthalene; (1S)-Hydroxy-(2S)-glutathionyl-1,2-dihydronaphthalene; 1-Nitronaphthalene-7,8-oxide; 1-Nitro-7-hydroxy-8-glutathionyl-7,8-dihydronaphthalene; 1-Nitro-7-glutathionyl-8-hydroxy-7,8-dihydronaphthalene; 1-Nitronaphthalene-5,6-oxide; 1-Nitro-5-hydroxy-6-glutathionyl-5,6-dihydronaphthalene; 1-Nitro-5-glutathionyl-6-hydroxy-5,6-dihydronaphthalene; Bromobenzene-3,4-oxide; 3,4-Dihydro-3-hydroxy-4-S-glutathionyl bromobenzene; Bromobenzene-2,3-oxide; 2,3-Dihydro-2-S-glutathionyl-3-hydroxy bromobenzene; Benzo[a]pyrene-4,5-oxide; 4,5-Dihydro-4-hydroxy-5-S-glutathionyl-benzo[a]pyrene; Benzo[a]pyrene-7,8-diol; 7,8-Dihydro-7-hydroxy-8-S-glutathionyl-benzo[a]pyrene; Water; 2,2-Dichloroacetaldehyde; S-(2,2-Dichloro-1-hydroxy)ethyl glutathione; 1,1-Dichloroethylene epoxide; 2-(S-Glutathionyl)acetyl chloride; Hydrochloric acid; Chloroacetyl chloride; S-(2-Chloroacetyl)glutathione; 2-(S-Glutathionyl)acetyl glutathione; Trichloroethylene; S-(1,2-Dichlorovinyl)glutathione; 1,2-Dibromoethane; Hydrogen Ion; Glutathione episulfonium ion; Bromide; 2-Bromoacetaldehyde; S-(Formylmethyl)glutathione; Aldophosphamide; 4-Glutathionyl cyclophosphamide; 2,3-Epoxyaflatoxin B1; Aflatoxin B1exo-8,9-epoxide-GSH; 1-Chloro-2,4-dinitrobenzene

## Gene Ontology
Biological process: xenobiotic catabolic process; glutathione metabolic process
Cellular component: endoplasmic reticulum membrane
Function: catalytic activity; glutathione transferase activity; transferase activity, transferring alkyl or aryl (other than methyl) groups; transferase activity
Molecular function: glutathione transferase activity; glutathione binding
Process: metabolic process

## References
PMID 14702039, PMID 15489334, PMID 8373352, PMID 8471052, PMID 10587441, PMID 8349586, PMID 2006920, PMID 8203914

Protein: Glutathione S-transferase Mu 4 (gene GSTM4, UniProt Q03013, HMDBP00819, locus 1p13.3); also called GST class-mu 4, GST-Mu2, GSTM4-4